Glycan: (Gal)3 (GalNAc)1 (Glc)1 (LFuc)1 (Cer)1
KEGG glycan G05586

Properties
- Mass: 997.9 (Cer)
- Composition: (Gal)3 (GalNAc)1 (Glc)1 (LFuc)1 (Cer)1

Cross-references
- CCSD
- GlyTouCan: G35350DS
- JCGGDB: JCGG-STR000306
